Curated chemical-gene interactions, Comparative Toxicogenomics Database (part 1 of 2)
Organism: Homo sapiens

The compound results in increased expression of mRNA:
- A4GALT, ABCA12, ACAT2, ACSL5, ACSS2, ACTBL2, ADAM28, ADAMTS1, ADAMTS9, ADGRF1, ADGRV1, AGPAT5, AKIP1, AKR1A1, AKR1B1, ALDH1A3, ALDH8A1, ALOX5, ALPK2, ALS2CL, ANKRD22, ANPEP, AP1S2, AP4B1, ARHGAP22, ARHGAP26, ARRDC3, ARRDC4, ATF5, ATOH8, ATP10B, ATXN1, BAAT, BASP1, BBLN, BCL2L15, BIRC3, BMF, BMPR1A, BMPR1AP1, BNIP5, BOLA2, BPGM, C15orf62, C1QTNF1, C1R, C1S, C2CD4A, C3, C3orf36, C4BPA, C6orf58, CACNA2D3, CAMK1D, CAPN13, CASP1, CASP5, CASTOR1, CCL2, CCL23, CCL28, CCL3L3, CCL8, CD14, CD34, CD40, CD44, CD59, CD68, CD69, CD74, CD83, CDC14A, CDC42EP2, CDC42EP5, CDH4, CDKN2B, CDKN2B-AS1, CEACAM5, CEACAM6, CEACAM7, CEBPB, CEBPD, CEPT1, CFB, CFLAR, CHI3L2, CHST4, CIITA, CLDN14, CLEC4E, CLN3, CNGB1, CNTNAP1, COL16A1, COL9A2, COXFA4L3, CP, CRYAB, CSF1, CSF2, CST2, CTSE, CTSS, CUBN, CUL4A, CX3CL1, CXCL1, CXCL10, CXCL16, CXCL2, CXCL5, CXCL8, CXCR4, CYP1A1, CYP1A2, CYP1B1, CYP2C9, CYP3A5, CYP3A7, CYP4B1, CYP51A1, CYTIP, DDIT4L, DDR1, DEFB1, DEFB4A, DENND2B, DENND2D, DEPP1, DHCR7, DNER, DOCK10, DRC10, DSE, EBI3, EBP, ECE1, ECM1, EDN1, EFNA1, ELOVL6, ENPP6, EPHA4, EPSTI1, ERO1A, ERP27, ETS1, FADS2, FAM107A (PMID 24714768)
- FAM20A, RUMY2, FBLN1, FBLN5, FCGBP, FCMR, FCRL2, FCRL3, FCRLA, FDPS, FEZ1, FGF18, FGFBP1, FKBP1A, FMNL3, FNBP1, FRK, FSD1L, FSTL1, FTH1P11, FTH1P16, FTH1P2, FTH1P3, FUCA1, FUT8, FUT8-AS1, FZD5, GADD45G, GALNT18, GBP2, GBP4, GBP5, GCNT3, GJB2, GLCE, GOLGA8S, GPR141, GPR37L1, GRIP2, GRK5, H1-2, H2AC18, H2AC19, H2AC20, H2AC6, H2BC12, H2BC21, H2BC5, H4C8, HAPLN3, HDAC9, HDGF, HEG1, HHLA2, HLA-A, HLA-DMA, HLA-DMB, HLA-DRA, HLA-DRB1, HLA-DRB4, HLA-DRB5, HLA-DRB6, HLA-E, HLA-F, HMGB3, HMGCS1, HS3ST1, HS3ST3A1, HSD11B1, HSD17B2, HSD17B7P2, HSPB8, ICOSLG, ID3, ID4, IDI1, IDO1, IER5, IFFO2, IFI27, IFI6, IFNGR1, IKBKE, IL13RA2, IL18R1, IL19, IL1B, IL1R1, IL32, IL36G, IL4I1, INSIG1, IRAK2, IRF2, ISM1, ITGA1, ITGB2, IZUMO4, JAK1, JAK2, KCNIP3, KCNS3, KIT, KLK10, KLRG2, KYNU, LAMB3, LAMC2, LBH, LCN2, LCP1, LDAF1, LDB2, LHFPL6, LIMCH1, LINC01559, LINC03040, NEURL3, LIPG, LITAF, LLGL2, LPAR6, LRG1, LSS, LTB, LYN, LYPD1, LYPD6B, MAFB, MAFF, MALT1, MAP3K8, MARCHF3, MARCKS, MAST4, MB21D2, MBIP, MCUR1, ME1, MEGF11, MGAT3, MID1, MIR302C, MMP10, MMP23B, MOCS1, MOXD1, MPZL2, MRTFA, MSMO1 (PMID 24714768)
- MT1G, MT2A, MVD, MXRA7, NAB1, NAMPT, NAPEPLD, NAPSB, NCK1, NCKAP5, NCOA7, NDRG4, NFKB2, NFKBIA, NFKBIZ, NIBAN1, NID2, C2CD4B, NLGN4X, NOS2, NPC1L1, NPFFR2, NRAD1, NRCAM, NRIP3, NSDHL, NTN1, NTRK2, NUP93, OLFM4, OR12D2, OR2H1, OR4K15, OR8H1, OVGP1, P2RX4, P4HA2, PAQR8, PARM1, PARP1, PCDH17, PCED1B, PCSK9, PDGFRA, PDGFRL, PDZK1IP1, PEA15, PELI1, PFKFB4, PGCKA1, PHACTR1, PI3, PIGR, PIK3AP1, PIK3R1, PILRA, PIM2, PISD, PLA1A, PLA2G4C, PLAT, PLCL2, PLD5, PLEKHG7, PLOD2, PLPP3, PLSCR1, PNKD, PPARD, PPBP, PPM1H, PPP3CA, PRDM1, PREX2, PROM1, PROSER2, PRRX2, PRSS35, PRUNE2, PRXL2B, PTGER4, PTGS2, PTPN20, PTPRG, QPCT, RAB31, RAI2, RAP1B, RAP1BL, RASGRP1, RCBTB2, RDH10, REG3A, RELB, REPS2, RETREG1, RGL1, RHBDF2, RHEX, RHOV, RIPK2, RND1, RNF144B, RSPH1, RXFP1, S100A3, S100A9, SAA1, SAA2, SAA4, SAV1, SC5D, SCDP1, SCG5, SCGB1D2, SCGB2A1, SCGB2A2, SCNN1G, SDC4, SDCBP2, SELL, SERPINA1, SERPINA3, SERPINB3, SERPINB7, SGMS1, SGPP2, SH2D1B, SH2D4A, SIRPB1, SLC11A2, SLC15A1, SLC16A10, SLC1A3, SLC22A23, SLC22A4, SLC25A24, SLC28A3, SLC34A2, SLC35B3, SLC37A1, SLC37A4, SLC39A8, SLC40A1, SLC46A3, SLC6A20, SLCO2A1, SLCO2B1, SLCO3A1, SLCO4A1 (PMID 24714768)
- SLFN5, SLPI, SMAD3, SMOC2, SNAP25, SNPH, SOCS1, SOD2, SOD3, SOSTDC1, SOX17, SOX2, SPDYE1, SPINK1, SPRR2A, SPRR2F, SPX, SQOR, SRD5A2, SRGAP3, ST6GALNAC1, STAT1, STAT3, STAT5A, STC2, STEAP1, STING1, STOML1, SUGCT, SULT1C5P, SVIL, SVIL2P, TAPBP, TBC1D16, TBC1D2B, TBC1D8, TCAF2P1, TCIM, TCN1, TENM4, TFPI, TFPI2, TGFB2, TGM2, TIFA, TIPARP, TLE4, TLR5, TM7SF2, TMC5, TMEM132A, TMEM171, TMEM267, TMEM74B, TMEM97, TMOD1, TMPRSS2, TMPRSS3, TNC, TNFAIP2, TNFAIP3, TNFAIP8, TNFRSF14, TNFRSF1B, TNFRSF9, TNFSF15, TNIP1, TNIP3, CNOT12, TPRA1, TPT1P9, TRERF1, TRHDE-AS1, TRIM16, TRIM37, TRIM55, TSC22D1, TSPAN15, TSPAN18, TTC29, TTC39C, TTC9, UBD, UNC5A, UVRAG, VNN1, VNN2, VNN3P, VTCN1, VWA3B, VWF, WFDC21P, WFDC5, WNT5A, WTAP, XDH, ZC3H12A, ZC3H12C, ZNF775, ZNF827 (PMID 24714768)
- ABCA4, AKT1S1, ALOX5AP, ANKEF1, ANKRD10, AP1S3, APH1A, API5, ARL5B, BICDL1, BLOC1S5, BMAL1, BMP1, BMPR2, BRCA2, BRIP1, BTG2, C6orf89, CANT1, CAPRIN1, CARD8, CARS1, CBX5, CCDC138, CCL20, CCNE2, CCT6A2P, CD55, CDC25C, CDKN1C, CDV3, CEBPA, CENPI, CEP120, CEP20, CEP295, CEP57, CHAC1, CHMP4B, CLDN3, CPD, CPNE3, CTBS, CYB5R3, DAPP1, DCAF15, DCUN1D4, DDX42, DHX35, DLG1, DNAJB9, DNASE1L1, DPP9, DTX3, DUSP18, E2F2, EGLN2, EGR1, EGR2, EGR4, ELK1, ELL2, EML4, EMP3, ERLIN1, ESCO2, EXOC5, EZR, FADS3, FBN1, FEM1B, FHL1, FIGNL1, FSCN1, GADD45B, GK, GNB4, GTF2I, GTF3C4, GTPBP2, H2AX, HP1BP3, HTR4, IL23A, INHBE, IREB2, JAK3, JOSD1, KBTBD2, KCTD5, KIR2DL1, KLF11, KLF7, KLHL23, KRCC1, KRT10-AS1, LAMA3, LDLR, LHX3, LIN52, LINS1, LNPEP, LPIN1, LRRC14, MAP7D3, MAX, MBTPS2, MCM4, MDM4, MED20, MEX3C, MMEL1, MPDU1, MREG, MSH3, MTERF4, MTPAP, MVK, N4BP2L1, NANOS1, NBR1, NDE1, NEMP1, NFE2L2, NPAT, NREP, NXT2, OR51B2, P4HB, PCGF5, PCYOX1, PDLIM7, PGLYRP4, PHPT1, PIK3C2A, PILRB, PLAU, PLEK, PMS2P2, PNRC2, POLR2D, POMGNT1, PPP1R15A, PRKACB, PROSER3, PRR14, PRRG4, PRSS3, PTK2, RAB23 (PMID 20977926)
- RAB6A, RAD51D, RASSF5, RBBP9, RBM14, RBM8A, RGS14, RHBDD2, RHOB, RNF114, RNF167, RPL7, SCOC, SECISBP2L, SERPINH1, SHROOM1, SLC16A1, SLC23A2, SLC25A40, SLC27A1, SLC9D1, SLMAP, SNHG12, SOX13, SP1, SPATA7, SQLE, SS18, SSX2IP, ST6GAL1, STX16, STX17, SYNJ1, TAB2, TAF9B, TBL1XR1, TCAIM, TFRC, TLCD3A, TMEM259, CDC50A, TMEM87B, TMTC2, TNFAIP6, TNFSF8, TOB1, TOLLIP, TOX4, TRAIP, TRIB3, TRIM22, TRIQK, TSC22D3, TXNIP, ULK2, UNC13D, USP31, VAMP3, VARS1, VASH1, VEGFA, WDR1, WDTC1, WHAMM, YTHDF3, ZC3HAV1, ZFP36L2, ZNF146, ZNF436, ZNF467, ZNF644, ZNF74, ZSCAN25 (PMID 20977926)
- ANKRA2, ATOSA, BNIP3, CTSC, FTH1, GOT1, HSPA5, KDM3A, KRT15, NTPCR, P4HA1, PDE8A, PIR, RAB26, RUNX2, SRD5A3, SULF2, TNFSF9, TPCN1, VIPR1 (PMID 25596134)
- BAD, BAG1, BAG3, BCL2L1, BCL2L2, BID, CASP8, FAS, LTBR, TNF, TNFRSF10A, TNFRSF1A, TNFRSF21, TRADD, TRAF2, TRAF3 (PMID 19036117)
- APAF1, BAX, COL1A1, FN1, HAVCR1, IL6, SLC27A2, TGFB1, TIMP1, TIMP2, VIM (PMID 28871336)
- CASP4, CYCS, DDIT3, ERN1, FABP1, HMOX1, TP53 (PMID 35587103)
- ABCG2, BCL2, MVP (PMID 18225567)
- BGLAP, BMP2 (PMID 14751568)
- CASP3 (PMID 19915386)
- TNFRSF11B (PMID 11855844)
- TYMP (PMID 19825521)

The compound results in decreased expression of mRNA:
- AAA1, AADAT, ABCB6, ABCC5, ABHD17C, ABI3BP, ABTB3, ACMSD, ACP3, ACSM3, ACTG2, ADAM19, ADAMTSL3, ADGRG1, ADH1A, ADH6, ADM2, AGR2, AHNAK2, AK5, AKAP7, ALDH3A2, ANK2, ANLN, ARHGAP24, ARHGEF4, ARL14, ARL4C, ARNT2, ASNS, ASPHD2, ASPM, ATF4, ATP1A1, ATP6V0A4, ATP6V1B1, ATP7B, AVPI1, AXL, B3GALT5, BBOX1, BCHE, BCL2, BCRP5, BCRP7, BEND5, BFSP1, BIRC5, BIVM, C14orf132, C1orf53, C1QL4, C1QTNF6, C7orf57, CAMK2D, CAMK2N1, CAP2, CAPN6, CARD10, CASR, CAVIN2, CBR1, CBS, CC2D2A, CCNA2, CCNB2, CDC45, CDCA7, CDCA8, CDK1, CDKN2AIP, CDKN3, CDT1, CENPA, CENPF, CENPM, CEP55, CGN, CGNL1, CIMIP2C, CLCA3P, CLCN5, CLCNKA, CLCNKB, CLDN16, CLDN2, COL18A1, COL4A3, COL4A5, COQ3, CPA4, CPEB2, CPNE8, CPVL, CREB5, CSRP2, CTH, CXCL12, CXCL14, CYFIP2, CYS1, CYTOR, DCDC2, DDAH1, DDX10, DDX12P, DENND2A, DEPDC1, DEPTOR, DHRS11, DHRS3, DIAPH3, DIO2, DKK1, DLC1, DLGAP5, DSEL, DUSP4, DUSP5, DUSP6, DYNC2LI1, EFHD1, EFNB2, EGFL6, EGR1, ELOB, EPHB3, EPHX2, ESRRG, ETS2, ETV4, EVA1A, F3, FABP5P2, FAM171B, FAM43A, FCGRT, FECH, FGF2, FGF9, FGFR3, FGFR4, FGL2, FHL2, FILIP1L, FJX1, FOLR1, FOS, FOXJ1, FOXO1 (PMID 24714768)
- FSTL3, FXYD2, FYB1, GABARAPL1, GABRP, GADD45A, GAGE4, GALNT10, GALNT11, GALNT16, GCNT1, GDF15, GEM, GGT1, GGT2P, GGTLC2, GGTLC3, GINS2, GJB1, GNG7, GOLT1A, GPC3, GPC4, GPNMB, GPRC5A, GRB14, GRM8, GTF2IRD1, GUCA1C, HES1, HES2, HES4, HGD, HLF, HMCN1, HMMR, HMOX1, HOXA-AS2, HOXB-AS3, HPCAL4, HPGD, HSD11B2, HSPA12A, HTRA1, IDH2, IL17RB, IL1R2, IL7, IRF2BPL, IRF8, IRX3, ISM2, ITGB5, ITPRID2, IVNS1ABP, IYD, KCNH1, KCNH3, KCNIP4, KCNJ1, KIAA0930, KIF4A, KIFC1, KITLG, KLHL13, KLK6, KRT8, KRT80, KRT81, KRT8P47, L3MBTL3, LAMA1, LAMA4, LAMB1, LDOC1, LGI2, LIX1, LMNA, LMNB1, LRATD2, LRP3, LRRC19, LRRC26, LRRC75B, LRRK2, LURAP1L, LZTS1, MAN1C1, MAP2, MAPK10, MAPKAPK3, MATN3, MCM10, MCM6, MECOM, MELK, METRNL, MGST1, MIR22HG, MIR503HG, MIR586, MLLT11, MPC2, MTURN, MUSK, MYL3, NAT8, NAT8B, NAV1, NAV2, NCAPG, NEFL, NEFM, NEK2, NHS, NINJ2, NOSTRIN, NOTCH3, NPR3, NQO1, NR1H4, NRG1, NTNG1, NUP98, NXNL2, OGDHL, OIP5, P3H2, PALM, PANK1, PAPPA, PAPPA2, PAQR5, PARD6A, PBK, PBLD, PCDH20, PCLAF, PCOLCE2, PDE1A, PDE4B, PDE5A, PDE7B, PDGFC, PDK4, PDZK1, PDZK1P1, CPQ, PGM5, PHGDH (PMID 24714768)
- PHLDB1, PIP4P2, PKHD1, PKIA, PKIB, PKP4, PLA2G4F, PLCB1, PLCD4, PLEKHH2, POGLUT2, PPARGC1A, PPL, PPP1R1A, PPP1R1B, PRC1, PRR15L, PRSS23, PRTFDC1, PSAT1, PSAT1P3, PSG4, PTH1R, PTPN13, RADX, RAI14, RANBP3L, RAP1GAP, RARA, RASAL1, RASL11B, RBPMS2, RERG, RHOBTB1, RHOBTB3, RIMS3, RIPOR3, RIPPLY3, RNFT2, RRM2, S100A14, S100A2, SALL2, SAMD11, SAPCD2, SASH1, SCD5, SCEL, SCTR, SDC1, SDC2, SEMA5B, SERPINF2, SERTAD4, SETBP1, SHC4, SHISA3, SLC12A1, SLC14A1, SLC15A2, SLC16A14, SLC16A4, SLC27A2, SLC29A4, SLC29A4P1, SLC39A10, SLC3A1, SLC3A2, SLC44A2, SLC45A3, SLC47A1, SLC4A4, SLC5A3, SLC60A1, SLC6A10P, SLC6A8, SLC7A2, SLC7A5, SLCO4C1, SLF2, SLITRK4, SMCO4, SMIM24, SMOX, SMTN, SORCS3, SOWAHC, SOX4, SOX9, SPC24, SPOCK1, SPTLC3, SSH2, SSTR1, SSTR5-AS1, STARD13, STARD8, STK32A, STK32B, STMN1, STXBP4, SUCNR1, SYBU, SYT13, SYTL2, TACC3, TBC1D4, TCP1, TEAD2, TENT5B, TESC, TFAP2B, TFCP2L1, THBS1, TINAG, TM4SF4, TMCC1, TMEM125, TMEM154, TMEM213, TMEM37, TMEM52B, TMEM72, TMEM86A, TMSB15A, TMSB15B, TOP2A, TOR2A, TPD52L1, TPST2, TPX2, TRIP13, TRNP1, TRPV2, TSPAN7, TTK, TTTY4B, TTTY4C, TUBA1A, TUBA1B, TUBA1C, TUBA3D, TUBA4A, TUBAP2, TUBB, TUBB2B, TUBB3, TUBB4A, TUBB4B, TUBB7P (PMID 24714768)
- TUBBP1, TUBBP2, UBE2C, UGT1A6, UGT8, UHRF1, UPP1, USP13, WDR72, WLS, WSCD1, ZNF365, ZNF385B, ZNF684, ZNRF3 (PMID 24714768)
- ACBD4, ADGRL1, ADSL, AKIRIN2, APBA3, ARAP1, ARHGAP18, ARHGAP19, ARID2, ATRX, BBX, CALML4, CCNB1, CDC20, COQ4, COX17, CRLS1, CSF1, CTU2, DFFA, DLGAP4, DTWD2, ERGIC2, FAM222B, GLG1, GLIPR1, GLRX3, H4C3, HERC4, HS3ST3B1, IFT81, IKZF5, IRF2BP1, KIF20A, MAP3K2, MED13L, MINK1, MVP, NACA4P, NFE2L3, NICOL1, NKRF, OSGEPL1, PLK1, POLR2A, PSRC1, PTGS2, RNF141, RPS9, RPTOR, RSRC1, SETD1A, SFXN3, SLCO3A1, SPRYD3, SRSF11, STK40, TESPA1, TFIP11, TNPO3, USP24, VANGL1, WNK1, ZBTB4, ZNF485 (PMID 20977926)
- AARS1, ACSL1, AK3, AKR1C2, ALDH18A1, AURKB, BCAR3, BTG2, CCNE2, CTTN, DDIT4, DLX1, EP400, EPRS1, FAM167A, FREM2, ITFG2, NARS1, NINJ1, OSGIN1, PHLDA3, PLEC, PRKAB2, PYGL, SERTAD1, SESN1, SLC1A5, SLC2A11, TIGAR, TNFRSF21, YARS1 (PMID 25596134)
- BAX, BCL2A1, BIRC2, BIRC6, BIRC8, BNIP3, CASP14, CD40LG, DAPK1, TNFRSF25, TNFRSF9, XIAP (PMID 19036117)
- ACOX1, CPT1A, PPARA (PMID 28871336)
- CCN1 (PMID 19530242)
- CCND1 (PMID 16621245)
- COL1A1 (PMID 19597852)
- HSPA5 (PMID 35587103)
- IL6 (PMID 18601766)
- PTHLH (PMID 16278781)

The compound results in increased expression of protein:
- ACTA2, AFP, AGRN, AHSG, ALB, ATG2A, CD14, CD55, CDCA5, CFL1, CHMP6, COL5A1, COMP, CST3, EPHX2, FBLN1, FN1, GC, GDI2, GNB2, GNG10, HINT2, HRAS, HSPA2, HSPA6, IDH2, ITIH3, KRAS, LMNB1, LTF, MON2, MT1A, NOX4, OLR1, PDHB, RAB10, RAB11FIP5, RAB2B, RAB35, RAB7A, RAB9A, RABL2B, RAC1, RACK1, RALA, RAP1A, RHOG, ROCK, RRAS2, SBNO2, SDC4, SLC27A2, SLPI, STC1, TGFB1I1, TGFBRAP1, TIMP1, TIMP2, TUBB1, UBQLN1, VAMP2, VPS13A, XPO6 (PMID 28871336)
- CD80, CD86, ICAM1 (PMID 19446661)
- IL6, TNF (PMID 9351880)
- ADAM17 (PMID 14753746)
- CDKN1A (PMID 19530242)
- ERN1 (PMID 35587103)
- IBSP (PMID 15324309)
- TNFRSF11B (PMID 11855844)

The compound results in decreased expression of protein:
- ACOX1, ACSL1, ACSL3, ACTN1, ACTN4, ANXA2, ARHGDIA, ARHGEF35, BECN1, CACTIN, CALM1, CAMK4, CAMSAP1, CDC26, CPT1A, FBLIM1, GLA, KIF13A, LAMP1, M6PR, MTA1, ORC2, PLEC, PPARA, PPARGC1A, RABEP2, RABGAP1L, RASSF7, RBX1, RCN1, RCN2, RPTOR, S100A6, S100P, SCARB2, SKP1, SIGLEC1, SPART, SPTAN1, STAG2, TMSB10, TMSB4X, TPM2, TPT1, UQCRC1, UQCRH, VPS53, YWHAZ (PMID 28871336)
- CASP3, MCM2 (PMID 17562444)
- CTSB, MMP2 (PMID 16475674)
- BIRC5 (PMID 19036117)
- CCN1 (PMID 19530242)
- COL1A1 (PMID 19597852)
- HSPA5 (PMID 35587103)
- IL6 (PMID 18601766)
- MSH2 (PMID 17070308)
- RAF1 (PMID 12799645)
- TNFSF11 (PMID 14753746)

The compound affects the expression of mRNA:
- BCL2, BCL2L10, CASP1, CASP2, CASP5, CD27, FASLG, NAIP (PMID 19036117)
- CASP9 (PMID 35587103)
- GZMB (PMID 19446661)
- PPP2R2B (PMID 24714768)

The compound results in increased activity of protein:
- CASP3 (PMID 12796698)
- CASP6 (PMID 17070308)
- CASP7 (PMID 19825521)
- CASP9 (PMID 19036117)
- FDPS (PMID 12846887)

The compound results in increased secretion of protein:
- IL19, LCN2, SERPINA3 (PMID 24714768)
- TNFRSF11B (PMID 14753746)

The compound results in decreased activity of protein:
- ADAM17 (PMID 14753746)
- FDPS (PMID 11160603)
- GGPS1 (PMID 17208200)

The compound affects the activity of protein:
- AHR, PPARG, TP53 (PMID 25596134)

The compound results in decreased phosphorylation of protein:
- MAPK1, MAPK3 (PMID 12799645)
- PTK2 (PMID 12933798)

The compound results in increased phosphorylation of protein:
- MAPK1, MAPK3 (PMID 16996129)
- SMAD3 (PMID 28871336)

The compound results in increased cleavage of protein:
- CASP3 (PMID 20977926)
- PARP1 (PMID 10780527)

The compound results in decreased farnesylation of protein:
- CENPF (PMID 20015195)
- LMNA (PMID 16996129)

The compound affects the localization of protein:
- MSH2 (PMID 17070308)
- RHOC (PMID 28871336)

The compound results in decreased geranoylation of protein:
- RAP1A (PMID 16539721)
- RHOA (PMID 15324309)

The compound affects the expression of protein:
- TNFRSF11B, TNFSF11 (PMID 17041912)

The compound binds to protein:
- FDPS (PMID 16684881)

The compound results in decreased localization of protein:
- HRAS (PMID 11986784)

The compound results in decreased expression of protein modified form:
- RAP1A (PMID 24157872)

The compound results in decreased prenylation of protein:
- RAP1A (PMID 12406088)

Interactions in context:
- 4-(5-benzo(1,3)dioxol-5-yl-4-pyridin-2-yl-1H-imidazol-2-yl)benzamide inhibits the reaction [the compound results in increased expression of ACTA2 protein] (PMID 28871336)
- ADAM17 protein promotes the reaction [the compound results in decreased expression of TNFSF11 protein] (PMID 14753746)
- CCN1 protein affects the reaction [the compound results in decreased phosphorylation of and results in decreased activity of AKT1 protein] (PMID 19530242)
- the compound results in decreased phosphorylation of and results in decreased activity of AKT1 protein (PMID 19530242)
- [the compound co-treated with Fluvastatin] results in increased expression of ARHGAP29 mRNA (PMID 16996129)
- [the compound co-treated with Fluvastatin] results in increased expression of ARHGEF12 mRNA (PMID 16996129)
- [the compound co-treated with Fluvastatin] results in increased expression of ARHGEF3 mRNA (PMID 16996129)
- [Tretinoin co-treated with the compound] results in increased expression of BAD protein (PMID 20349282)
- [Tretinoin co-treated with the compound] results in increased expression of BAX protein (PMID 20349282)
- [the compound co-treated with Fluvastatin] results in increased expression of BCAP29 mRNA (PMID 16996129)
- BCL2 protein results in decreased susceptibility to the compound (PMID 11986784)
- [Tretinoin co-treated with the compound] results in decreased expression of BCL2 protein (PMID 20349282)
- [the compound co-treated with Docetaxel] results in decreased expression of BCL2 protein (PMID 19103299)
- [the compound co-treated with Fluvastatin] results in increased expression of BCL2L11 mRNA (PMID 16996129)
- [the compound co-treated with Fluvastatin] results in increased expression of BHLHE40 mRNA (PMID 16996129)
- [Tretinoin co-treated with the compound] results in decreased expression of BIRC2 mRNA (PMID 20349282)
- [Tretinoin co-treated with the compound] results in decreased expression of BIRC5 mRNA (PMID 20349282)
- [Tretinoin co-treated with the compound] results in decreased expression of BIRC5 protein (PMID 20349282)
- [the compound co-treated with Fluvastatin] results in increased expression of BUB1 mRNA (PMID 16996129)
- [the compound co-treated with Fluvastatin] results in increased expression of CASP1 mRNA (PMID 16996129)
- [Tretinoin co-treated with the compound] results in increased activity of CASP3 protein (PMID 20349282)
- [Vorinostat co-treated with the compound] results in increased activity of CASP3 protein (PMID 18025282)
- Vorinostat promotes the reaction [the compound results in increased activity of CASP3 protein] (PMID 18025282)
- [the compound co-treated with Arsenic Trioxide] results in increased cleavage of CASP3 protein (PMID 20977926)
- [the compound co-treated with Docetaxel] results in decreased expression of CASP3 protein (PMID 17562444)
- [the compound co-treated with Doxorubicin] results in increased expression of CASP3 protein (PMID 18695136)
- [the compound co-treated with Gossypol] results in increased activity of CASP3 protein (PMID 19825521)
- the compound results in increased cleavage of and results in increased activity of CASP3 protein (PMID 11986784)
- the compound results in increased expression of and results in increased activity of CASP3 protein (PMID 19036117)
- [Tretinoin co-treated with the compound] results in increased activity of CASP7 protein (PMID 20349282)
- [the compound co-treated with Gossypol] results in increased activity of CASP7 protein (PMID 19825521)
- the compound results in increased cleavage of and results in increased activity of CASP9 protein (PMID 12799645)
- the compound promotes the reaction [Gossypol results in decreased expression of CCL2 mRNA] (PMID 19825521)
- CCN1 protein affects the reaction [the compound results in decreased phosphorylation of and results in decreased activity of MAPK1 protein] (PMID 19530242)
- CCN1 protein affects the reaction [the compound results in decreased phosphorylation of and results in decreased activity of MAPK3 protein] (PMID 19530242)
- CCN1 protein affects the reaction [the compound results in increased expression of CDKN1A protein] (PMID 19530242)
- geranylgeraniol inhibits the reaction [the compound results in decreased expression of CCN1 protein] (PMID 19530242)
- the compound promotes the reaction [CCN1 protein affects the expression of CDKN1B protein] (PMID 19530242)
- the compound results in increased expression of and affects the localization of CDC42 protein (PMID 28871336)
- the compound results in increased expression of [CDC42 protein binds to Guanosine Triphosphate] (PMID 28871336)
- [the compound co-treated with Fluvastatin] results in increased expression of CDK2AP2 mRNA (PMID 16996129)
- Gefitinib promotes the reaction [[the compound co-treated with 4-(5-(4-chlorophenyl)-3-(trifluoromethyl)-1H-pyrazol-1-yl)benzenesulfonamide] results in decreased expression of CDKN1B protein] (PMID 16322342)
- [the compound co-treated with 4-(5-(4-chlorophenyl)-3-(trifluoromethyl)-1H-pyrazol-1-yl)benzenesulfonamide] results in decreased expression of CDKN1B protein (PMID 16322342)
- [the compound co-treated with Fluvastatin] results in increased expression of CKS2 mRNA (PMID 16996129)
- [the compound co-treated with Gossypol] results in decreased expression of CXCL1 mRNA (PMID 19825521)
- [Tretinoin co-treated with the compound] results in decreased expression of DIABLO protein (PMID 20349282)
- [the compound co-treated with Fluvastatin] results in increased expression of EMP3 mRNA (PMID 16996129)
- [the compound co-treated with Gossypol] results in decreased expression of EPHB4 mRNA (PMID 19825521)
- [the compound co-treated with Fluvastatin] results in increased expression of ERCC5 mRNA (PMID 16996129)
- [the compound co-treated with Fluvastatin] results in increased expression of ERG mRNA (PMID 16996129)
- [Tretinoin co-treated with the compound] results in increased expression of FADD protein (PMID 20349282)
- [Tretinoin co-treated with the compound] results in increased expression of FAS protein (PMID 20349282)
- [the compound co-treated with Fluvastatin] results in increased expression of FDFT1 mRNA (PMID 16996129)
- [the compound results in decreased activity of FDPS protein] which results in increased abundance of isopentenyl pyrophosphate (PMID 19699819)
- the compound promotes the reaction [Gossypol results in decreased expression of FGF2 mRNA] (PMID 19825521)
- the compound promotes the reaction [Gossypol results in decreased expression of FGFR3 mRNA] (PMID 19825521)
- 4-(5-benzo(1,3)dioxol-5-yl-4-pyridin-2-yl-1H-imidazol-2-yl)benzamide inhibits the reaction [the compound results in increased expression of FN1 protein] (PMID 28871336)
- [the compound co-treated with Fluvastatin] results in increased expression of FNTA mRNA (PMID 16996129)
- [the compound co-treated with Fluvastatin] results in increased expression of GADD45B mRNA (PMID 16996129)
- IL2 protein affects the reaction [the compound affects the expression of GZMB mRNA] (PMID 19446661)
- [Tretinoin co-treated with the compound] results in increased expression of HMOX2 protein (PMID 20349282)
- geranylgeraniol inhibits the reaction [the compound results in increased expression of IBSP mRNA] (PMID 15324309)
- the compound inhibits the reaction [RHOA protein results in decreased expression of IBSP mRNA] (PMID 15324309)
- [the compound results in decreased geranoylation of RHOA protein] which results in increased expression of IBSP mRNA (PMID 15324309)
- the compound results in increased expression of and results in decreased degradation of IBSP mRNA (PMID 15324309)
- the compound promotes the reaction [Gossypol results in decreased expression of ID1 mRNA] (PMID 19825521)
- the compound promotes the reaction [IL2 protein affects the expression of IFNG protein] (PMID 19400555)
- [the compound co-treated with Fluvastatin] results in increased expression of IGF1 mRNA (PMID 16996129)
- [the compound co-treated with Fluvastatin] results in increased expression of IGFBP5 mRNA (PMID 16996129)
- [the compound co-treated with Fluvastatin] results in increased expression of IL10RA mRNA (PMID 16996129)
- [the compound co-treated with Fluvastatin] results in increased expression of IL2RG mRNA (PMID 16996129)
- [the compound co-treated with Fluvastatin] results in increased expression of KAT2B mRNA (PMID 16996129)
- [the compound co-treated with Gossypol] results in decreased expression of LAMA5 mRNA (PMID 19825521)
- [Tretinoin co-treated with the compound] results in decreased expression of LTBR mRNA (PMID 20349282)
- [the compound co-treated with Fluvastatin] results in increased expression of LZTS1 mRNA (PMID 16996129)
- Gefitinib promotes the reaction [[the compound co-treated with 4-(5-(4-chlorophenyl)-3-(trifluoromethyl)-1H-pyrazol-1-yl)benzenesulfonamide] results in decreased phosphorylation of MAPK1 protein] (PMID 16322342)
- [the compound co-treated with 4-(5-(4-chlorophenyl)-3-(trifluoromethyl)-1H-pyrazol-1-yl)benzenesulfonamide] results in decreased phosphorylation of MAPK1 protein (PMID 16322342)
- the compound results in decreased phosphorylation of and results in decreased activity of MAPK1 protein (PMID 19530242)
- Gefitinib promotes the reaction [[the compound co-treated with 4-(5-(4-chlorophenyl)-3-(trifluoromethyl)-1H-pyrazol-1-yl)benzenesulfonamide] results in decreased phosphorylation of MAPK3 protein] (PMID 16322342)
- [the compound co-treated with 4-(5-(4-chlorophenyl)-3-(trifluoromethyl)-1H-pyrazol-1-yl)benzenesulfonamide] results in decreased phosphorylation of MAPK3 protein (PMID 16322342)
- the compound results in decreased phosphorylation of and results in decreased activity of MAPK3 protein (PMID 19530242)
- the compound promotes the reaction [TNF protein results in increased phosphorylation of MAPK8 protein] (PMID 17059425)
- [Tretinoin co-treated with the compound] results in decreased expression of MCL1 mRNA (PMID 20349282)
- [the compound co-treated with Docetaxel] results in decreased expression of MCM2 protein (PMID 17562444)
- the compound promotes the reaction [Gossypol results in decreased expression of MDK mRNA] (PMID 19825521)
- [the compound co-treated with Fluvastatin] results in increased expression of MED23 mRNA (PMID 16996129)
- [the compound co-treated with Doxorubicin] results in decreased expression of MKI67 protein (PMID 18695136)
- [the compound co-treated with Fluvastatin] results in increased expression of MPHOSPH8 mRNA (PMID 16996129)
- [the compound co-treated with Fluvastatin] results in increased expression of NDC80 mRNA (PMID 16996129)
- [the compound co-treated with Fluvastatin] results in increased expression of OPTN mRNA (PMID 16996129)
- [the compound co-treated with Fluvastatin] results in increased expression of PALS1 mRNA (PMID 16996129)
- [the compound co-treated with Fluvastatin] results in increased expression of PAPPA2 mRNA (PMID 16996129)
- Arsenic Trioxide promotes the reaction [the compound results in increased cleavage of PARP1 protein] (PMID 20977926)
- [the compound co-treated with Gossypol] results in decreased expression of PDGFA mRNA (PMID 19825521)
- [Tretinoin co-treated with the compound] results in increased expression of PON2 protein (PMID 20349282)
- [the compound co-treated with Fluvastatin] results in increased expression of PPP1R15A mRNA (PMID 16996129)
- [the compound co-treated with Fluvastatin] results in increased expression of PRDX3 mRNA (PMID 16996129)
- Gefitinib promotes the reaction [[the compound co-treated with 4-(5-(4-chlorophenyl)-3-(trifluoromethyl)-1H-pyrazol-1-yl)benzenesulfonamide] results in decreased expression of PTGS2 protein] (PMID 16322342)
- [the compound co-treated with 4-(5-(4-chlorophenyl)-3-(trifluoromethyl)-1H-pyrazol-1-yl)benzenesulfonamide] results in decreased expression of PTGS2 protein (PMID 16322342)
- PTHLH protein affects the susceptibility to the compound (PMID 16475708)
- [the compound co-treated with Fluvastatin] results in increased expression of RAB27B mRNA (PMID 16996129)
- [the compound co-treated with Fluvastatin] results in increased expression of RAB32 mRNA (PMID 16996129)
- [the compound co-treated with Fluvastatin] results in increased expression of RAB5B mRNA (PMID 16996129)
- [the compound co-treated with Fluvastatin] results in increased expression of RABGAP1L mRNA (PMID 16996129)
- the compound results in increased expression of [RAC1 protein binds to Guanosine Triphosphate] (PMID 28871336)
- [Tretinoin co-treated with the compound] results in increased expression of RAD17 protein (PMID 20349282)
- geranylgeraniol inhibits the reaction [the compound results in decreased geranoylation of RAP1A protein] (PMID 16539721)
- [the compound co-treated with Fluvastatin] results in increased expression of RGS11 mRNA (PMID 16996129)
- geranylgeraniol inhibits the reaction [the compound results in decreased expression of and affects the localization of RHOA protein] (PMID 15324309)
- the compound results in decreased expression of and affects the localization of RHOA protein (PMID 15324309)
- the compound results in increased expression of and affects the localization of RHOA protein (PMID 28871336)
- the compound results in increased expression of [RHOA protein binds to Guanosine Triphosphate] (PMID 28871336)
- [the compound co-treated with Fluvastatin] results in increased expression of RHOB mRNA (PMID 16996129)
- the compound results in increased expression of and affects the localization of RHOB protein (PMID 28871336)

Compound: Zoledronic Acid (MeSH D000077211)
